RHEA:58328: (Z)-non-6-en-1-ol + NADP(+) = (Z)-non-6-enal + NADPH + H(+)

Left side:
- (Z)-non-6-en-1-ol: CHEBI:142603; formula C9H18O, charge 0; SMILES CC/C=C\CCCCCO
- NADP(+) [NADP(3−)]: CHEBI:58349; formula C21H25N7O17P3, charge -3; SMILES NC(=O)c1ccc[n+]([C@@H]2O[C@H](COP(=O)([O-])OP(=O)([O-])OC[C@H]3O[C@@H](n4cnc5c(N)ncnc54)[C@H](OP(=O)([O-])[O-])[C@@H]3O)[C@@H](O)[C@H]2O)c1
Right side:
- (Z)-non-6-enal: CHEBI:142591; formula C9H16O, charge 0; SMILES CC/C=C\CCCCC=O
- NADPH [NADPH(4−)]: CHEBI:57783; formula C21H26N7O17P3, charge -4; SMILES NC(=O)C1=CN([C@@H]2O[C@H](COP(=O)([O-])OP(=O)([O-])OC[C@H]3O[C@@H](n4cnc5c(N)ncnc54)[C@H](OP(=O)([O-])[O-])[C@@H]3O)[C@@H](O)[C@H]2O)C=CC1
- H(+) [hydron]: CHEBI:15378; formula H, charge 1; SMILES [H+]
Reaction SMILES (left to right): CC/C=C\CCCCCO.NC(=O)C1=CC=C[N+]([C@@H]2O[C@H](COP(=O)([O-])OP(=O)([O-])OC[C@H]3O[C@@H](N4C=NC5=C4N=CN=C5N)[C@H](OP(=O)([O-])[O-])[C@@H]3O)[C@@H](O)[C@H]2O)=C1>>[H]C(=O)CCCC/C=C\CC.NC(=O)C1=CN([C@@H]2O[C@H](COP(=O)([O-])OP(=O)([O-])OC[C@H]3O[C@@H](N4C=NC5=C4N=CN=C5N)[C@H](OP(=O)([O-])[O-])[C@@H]3O)[C@@H](O)[C@H]2O)C=CC1.[H+]
Status: approved, chemically balanced.
Gene Ontology function: GO:0008106 alcohol dehydrogenase (NADP+) activity
Specific form of: a medium-chain primary fatty alcohol + NADP(+) = a medium-chain fatty aldehyde + NADPH + H(+) (RHEA:58364)

Enzymes curated in Swiss-Prot (4 proteins, 3 organisms):
- Homo sapiens (Human): RDH12, Retinol dehydrogenase 12 (Q96NR8; experimental; PMID:15865448)
- Mus musculus (Mouse): Rdh12, Retinol dehydrogenase 12 (Q8BYK4; by similarity); Rdh11, Retinol dehydrogenase 11 (Q9QYF1; experimental; PMID:12807874)
- Bos taurus (Bovine): RDH12, Retinol dehydrogenase 12 (P59837; by similarity)

Literature: PMID:15865448, PMID:12807874
